Organism: Homo sapiens
Source: CORUM
Cell line: HEK293T cells
Purification: bioluminescence resonance energy transfer
Reference: PMID 15782186

Subunits (3):
- GNAS (GNAS complex locus): Guanine nucleotide-binding protein G(s) subunit alpha isoforms short
- GNB1 (G protein subunit beta 1): Guanine nucleotide-binding protein G(I)/G(S)/G(T) subunit beta-1
- GNG2 (G protein subunit gamma 2): Guanine nucleotide-binding protein G(I)/G(S)/G(O) subunit gamma-2

Complex: Heterotrimeric G protein complex (GNG2, GNB1, GNAS)
Guanine nucleotide-binding proteins (G proteins) are composed of 3 units, alpha, beta and gamma and are involved in various transmembrane signaling systems.
Synonyms: GNAS-GNB1-GNG2 complex; G protein alpha-beta-gamma trimer
Functions: heterotrimeric G-protein complex; signal transduction; regulation of G protein-coupled receptor signaling pathway
